MNXR103133: Inorganic triphosphate transport through nuclear pore

Reaction: triphosphate [side 1] = triphosphate [side 2]
Mass and charge balanced. Transport between compartments.
Compounds:
- triphosphate (MNXM332; chebi:18036), O10P3, charge -5, SMILES O=P([O-])([O-])OP(=O)([O-])OP(=O)([O-])[O-]

The same reaction in each source database:
- BiGG PPPItn (Inorganic triphosphate transport through nuclear pore): Inorganic triphosphate [nucleus] = Inorganic triphosphate [cytosol]
- VMH PPPItn: triphosphate(5-) [cytosol] => triphosphate(5-) [nucleus]
